Relations of Homo sapiens ARHGEF19 in Comparative Toxicogenomics Database, through Pathway Commons
This database curates links between chemicals and genes. Its gene-to-gene pairs are inferred by rule, often only because both genes are linked to the same chemical, so the cited papers may not show a direct effect.

ARHGEF19 is affected by 17beta-estradiol [PMID 31614463]; 4,4'-sulfonyldiphenol [PMID 31601247]; CGP 52608 [PMID 28238834]; N(alpha)-methyl-L-tryptophan [PMID 22595364, 31054353]; aflatoxin B1 [PMID 22100608]; aristolochic acid A [PMID 33212167]; benzo[a]pyrene [PMID 27901495]; bisphenol A [PMID 25047013, 32145629, 34947998]; cadmium atom [PMID 35301059]; calcitriol [PMID 26485663]; carbamazepine [PMID 25979313]; cisplatin [PMID 27392435, 27594783]; medroxyprogesterone acetate [PMID 20843944]; perfluorononanoic acid [PMID 25812627]; perfluorooctane-1-sulfonic acid [PMID 25812627]; perfluorooctanoic acid [PMID 25812627]; sodium arsenite [PMID 29301061, 37682722]; sunitinib [PMID 31533062]; urethane [PMID 28818685]; valproic acid [PMID 21427059, 24383497, 25979313, 29154799].
ARHGEF19 is in a complex with RORA.